MNXR168109: reaction in the MetaNetX namespace

Reaction: GDP + a globoside Globo-H (d18:1(4E)) = a globoside GalGb4Cer (d18:1(4E)) + GDP-beta-L-fucose
Not balanced or not checked.
Compounds:
- GDP (MNXM1103285; chebi:58189), C10H12N5O11P2, charge -3, SMILES NC1=NC2=C(N=CN2[C@@H]2O[C@H](COP(=O)([O-])OP(=O)([O-])[O-])[C@@H](O)[C@H]2O)C(=O)N1
- a globoside Globo-H (d18:1(4E)) (MNXM41352; chebi:62649), C57H99N2O32*, charge 0, SMILES [*]C(=O)N[C@@H](CO[C@@H]1O[C@H](CO)[C@@H](O[C@@H]2O[C@H](CO)[C@H](O[C@H]3O[C@H](CO)[C@H](O)[C@H](O[C@@H]4O[C@H](CO)[C@H](O)[C@H](O[C@@H]5O[C@H](CO)[C@H](O)[C@H](O)[C@H]5O[C@@H]5O[C@@H](C)[C@@H](O)[C@@H](O)[C@@H]5O)[C@H]4NC(C)=O)[C@H]3O)[C@H](O)[C@H]2O)[C@H](O)[C@H]1O)[C@H](O)/C=C/CCCCCCCCCCCCC
- a globoside GalGb4Cer (d18:1(4E)) (MNXM1104504; chebi:62571), C51H89N2O28*, charge 0, SMILES [*]C(=O)N[C@@H](CO[C@@H]1O[C@H](CO)[C@@H](O[C@@H]2O[C@H](CO)[C@H](O[C@H]3O[C@H](CO)[C@H](O)[C@H](O[C@@H]4O[C@H](CO)[C@H](O)[C@H](O[C@@H]5O[C@H](CO)[C@H](O)[C@H](O)[C@H]5O)[C@H]4NC(C)=O)[C@H]3O)[C@H](O)[C@H]2O)[C@H](O)[C@H]1O)[C@H](O)/C=C/CCCCCCCCCCCCC
- GDP-beta-L-fucose (MNXM1364176; chebi:57273), C16H23N5O15P2, charge -2, SMILES C[C@@H]1O[C@H](OP(=O)([O-])OP(=O)([O-])OC[C@H]2O[C@@H](N3C=NC4=C3N=C(N)NC4=O)[C@H](O)[C@@H]2O)[C@@H](O)[C@H](O)[C@@H]1O

The same reaction in each source database:
- Rhea 42044: a globoside GalGb4Cer (d18:1(4E)) + GDP-beta-L-fucose = a globoside Globo-H (d18:1(4E)) + GDP + H(+)
